Mechanistic pathways involved in cancer cachexia
Latest Updates on Sarcopenia and Cachexia: Insights from the 17th Sarcopenia, Cachexia, and Wasting Disorders Conference. Hyunwoo Park, et al. J Bone Metab. 2025;32(3). PMC12444086, F2

Mechanistic pathways involved in cancer cachexia. Elevated phosphoribosylpyrophosphate synthetase 1 (PRPS1) expression enhances xanthine oxidase activity, exacerbating purine metabolism dysregulation and muscle wasting. Ceramide (CER) species such as CER[16:0] and CER[24:1] derived from the de novo pathway impair protein synthesis and promote autophagy and apoptosis. Tumor-secreted cytokines including tumor necrosis factor (TNF)-α, interleukin (IL)-1, and IL-6 drive systemic alterations targeting adipose tissue lipolysis, fibrosis, and browning. Pharmacological interventions including CER synthesis inhibitors and phosphodiesterase (PDE) inhibitors like rolipram target mitochondrial dysfunction and restore cAMP response element-binding protein 1 (CREB1) activity
